Biosynthetic pathway for biosynthesis of the flavones apigenin and luteolin and the flavanone eriodictyol in plants (using PAL and C4H) and in Streptomyces albus (suing TAL)
De Novo Biosynthesis of Apigenin, Luteolin, and Eriodictyol in the Actinomycete Streptomyces albus and Production Improvement by Feeding and Spore Conditioning. Laura Marín, et al. Front Microbiol. 2017;8:921. PMC5447737, F1

(A) Biosynthetic pathway for biosynthesis of the flavones apigenin and luteolin and the flavanone eriodictyol in plants (using PAL and C4H) and in Streptomyces albus (suing TAL). (B) Recombinant plasmids constructed in this work for the heterologous biosynthesis of these flavonoids.
